Crb3 (MGI:MGI:2670904)
GO-CAM causal activity model. Organism: Mus musculus.

Annotated activities:
- Crb3 acts causally upstream of or within establishment of epithelial cell apical/basal polarity [PMID 12771187]
- Crb3 acts causally upstream of or within cell-cell junction organization [PMID 12771187]
Other statements:
- Crb3 (located in apical part of cell) [PMID 24191021]
- Crb3 (located in apical plasma membrane) [PMID 12771187]